# C1a-C2a:*-*:C2c-C2c; C1b-C1x:O2b+*-*+C1y:C2b-C1y; C1b-C2x:*-*:C1b+C2c-C1x+C2y; C2b-C1x:*-*:C1b+C2c-C1x+C1z; C2b-C1y:*-C1x:C1b+C2c-C1x+C2c; C2b-C1y:*-C1z:C1b+C2c-C1x+C2y; C2c-C1z:*-C1y:C1a+C1b+C2b-C1a+C1x+C1x
KEGG reaction class RC02696 (atom-type changes at the reaction centre, the different atoms and the matched atoms)

Substrate-product pairs:
* trans,trans-Farnesyl diphosphate / 7-epi-alpha-Selinene
* trans,trans-Farnesyl diphosphate / 5-epi-alpha-Selinene

Reactions:
* trans,trans-Farnesyl diphosphate <=> 7-epi-alpha-Selinene + Diphosphate (R09886)
* trans,trans-Farnesyl diphosphate <=> 5-epi-alpha-Selinene + Diphosphate (R09890)

Pathways:
* Sesquiterpenoid and triterpenoid biosynthesis (rn00909)

Orthologs:
* valencene/7-epi-alpha-selinene synthase [EC:4.2.3.73 4.2.3.86] (K14181)
* 5-epi-alpha-selinene synthase [EC:4.2.3.90] (K18109)
